BIRC8
Organism: Homo sapiens
Identifier: Q96P09
Protein name: Baculoviral IAP repeat-containing protein 8

Regulation collected from pathway and interaction resources:
- BIRC6+RPS27A complex activates BIRC8 [SIGNOR; PMID 34199813]
- BIRC6+UBA52 complex activates BIRC8 [SIGNOR; PMID 34199813]
- BIRC6+UBB complex activates BIRC8 [SIGNOR; PMID 34199813]
- BIRC6+UBC complex activates BIRC8 [SIGNOR; PMID 34199813]
- RPS27A+UBE2A complex activates BIRC8 [SIGNOR; PMID 34199813]
- RPS27A+UBE2B complex activates BIRC8 [SIGNOR; PMID 34199813]
- RPS27A+UBE2C complex activates BIRC8 [SIGNOR; PMID 34199813]
- RPS27A+UBE2D1 complex activates BIRC8 [SIGNOR; PMID 34199813]
- RPS27A+UBE2D2 complex activates BIRC8 [SIGNOR; PMID 34199813]
- RPS27A+UBE2D3 complex activates BIRC8 [SIGNOR; PMID 34199813]
- RPS27A+UBE2D4 complex activates BIRC8 [SIGNOR; PMID 34199813]
- RPS27A+UBE2E1 complex activates BIRC8 [SIGNOR; PMID 34199813]
- RPS27A+UBE2E2 complex activates BIRC8 [SIGNOR; PMID 34199813]
- RPS27A+UBE2E3 complex activates BIRC8 [SIGNOR; PMID 34199813]
- RPS27A+UBE2G1 complex activates BIRC8 [SIGNOR; PMID 34199813]
- RPS27A+UBE2G2 complex activates BIRC8 [SIGNOR; PMID 34199813]
- RPS27A+UBE2H complex activates BIRC8 [SIGNOR; PMID 34199813]
- RPS27A+UBE2I complex activates BIRC8 [SIGNOR; PMID 34199813]
- RPS27A+UBE2J1 complex activates BIRC8 [SIGNOR; PMID 34199813]
- RPS27A+UBE2J2 complex activates BIRC8 [SIGNOR; PMID 34199813]
- RPS27A+UBE2K complex activates BIRC8 [SIGNOR; PMID 34199813]
- RPS27A+UBE2L3 complex activates BIRC8 [SIGNOR; PMID 34199813]
- RPS27A+UBE2L5 complex activates BIRC8 [SIGNOR; PMID 34199813]
- RPS27A+UBE2L6 complex activates BIRC8 [SIGNOR; PMID 34199813]
- RPS27A+UBE2M complex activates BIRC8 [SIGNOR; PMID 34199813]
- RPS27A+UBE2N complex activates BIRC8 [SIGNOR; PMID 34199813]
- RPS27A+UBE2NL complex activates BIRC8 [SIGNOR; PMID 34199813]
- RPS27A+UBE2Q1 complex activates BIRC8 [SIGNOR; PMID 34199813]
- RPS27A+UBE2Q2 complex activates BIRC8 [SIGNOR; PMID 34199813]
- RPS27A+UBE2R2 complex activates BIRC8 [SIGNOR; PMID 34199813]
- RPS27A+UBE2S complex activates BIRC8 [SIGNOR; PMID 34199813]
- RPS27A+UBE2T complex activates BIRC8 [SIGNOR; PMID 34199813]
- RPS27A+UBE2U complex activates BIRC8 [SIGNOR; PMID 34199813]
- RPS27A+UBE2V1 complex activates BIRC8 [SIGNOR; PMID 34199813]
- RPS27A+UBE2V2 complex activates BIRC8 [SIGNOR; PMID 34199813]
- RPS27A+UBE2W complex activates BIRC8 [SIGNOR; PMID 34199813]
- RPS27A+UBE2Z complex activates BIRC8 [SIGNOR; PMID 34199813]
- UBA52+UBE2A complex activates BIRC8 [SIGNOR; PMID 34199813]
- UBA52+UBE2B complex activates BIRC8 [SIGNOR; PMID 34199813]
- UBA52+UBE2C complex activates BIRC8 [SIGNOR; PMID 34199813]
- UBA52+UBE2D1 complex activates BIRC8 [SIGNOR; PMID 34199813]
- UBA52+UBE2D2 complex activates BIRC8 [SIGNOR; PMID 34199813]
- UBA52+UBE2D3 complex activates BIRC8 [SIGNOR; PMID 34199813]
- UBA52+UBE2D4 complex activates BIRC8 [SIGNOR; PMID 34199813]
- UBA52+UBE2E1 complex activates BIRC8 [SIGNOR; PMID 34199813]
- UBA52+UBE2E2 complex activates BIRC8 [SIGNOR; PMID 34199813]
- UBA52+UBE2E3 complex activates BIRC8 [SIGNOR; PMID 34199813]
- UBA52+UBE2G1 complex activates BIRC8 [SIGNOR; PMID 34199813]
- UBA52+UBE2G2 complex activates BIRC8 [SIGNOR; PMID 34199813]
- UBA52+UBE2H complex activates BIRC8 [SIGNOR; PMID 34199813]
- UBA52+UBE2I complex activates BIRC8 [SIGNOR; PMID 34199813]
- UBA52+UBE2J1 complex activates BIRC8 [SIGNOR; PMID 34199813]
- UBA52+UBE2J2 complex activates BIRC8 [SIGNOR; PMID 34199813]
- UBA52+UBE2K complex activates BIRC8 [SIGNOR; PMID 34199813]
- UBA52+UBE2L3 complex activates BIRC8 [SIGNOR; PMID 34199813]
- UBA52+UBE2L5 complex activates BIRC8 [SIGNOR; PMID 34199813]
- UBA52+UBE2L6 complex activates BIRC8 [SIGNOR; PMID 34199813]
- UBA52+UBE2M complex activates BIRC8 [SIGNOR; PMID 34199813]
- UBA52+UBE2N complex activates BIRC8 [SIGNOR; PMID 34199813]
- UBA52+UBE2NL complex activates BIRC8 [SIGNOR; PMID 34199813]
- UBA52+UBE2Q1 complex activates BIRC8 [SIGNOR; PMID 34199813]
- UBA52+UBE2Q2 complex activates BIRC8 [SIGNOR; PMID 34199813]
- UBA52+UBE2R2 complex activates BIRC8 [SIGNOR; PMID 34199813]
- UBA52+UBE2S complex activates BIRC8 [SIGNOR; PMID 34199813]
- UBA52+UBE2T complex activates BIRC8 [SIGNOR; PMID 34199813]
- UBA52+UBE2U complex activates BIRC8 [SIGNOR; PMID 34199813]
- UBA52+UBE2V1 complex activates BIRC8 [SIGNOR; PMID 34199813]
- UBA52+UBE2V2 complex activates BIRC8 [SIGNOR; PMID 34199813]
- UBA52+UBE2W complex activates BIRC8 [SIGNOR; PMID 34199813]
- UBA52+UBE2Z complex activates BIRC8 [SIGNOR; PMID 34199813]
- UBB+UBE2A complex activates BIRC8 [SIGNOR; PMID 34199813]
- UBB+UBE2B complex activates BIRC8 [SIGNOR; PMID 34199813]
- UBB+UBE2C complex activates BIRC8 [SIGNOR; PMID 34199813]
- UBB+UBE2D1 complex activates BIRC8 [SIGNOR; PMID 34199813]
- UBB+UBE2D2 complex activates BIRC8 [SIGNOR; PMID 34199813]
- UBB+UBE2D3 complex activates BIRC8 [SIGNOR; PMID 34199813]
- UBB+UBE2D4 complex activates BIRC8 [SIGNOR; PMID 34199813]
- UBB+UBE2E1 complex activates BIRC8 [SIGNOR; PMID 34199813]
- UBB+UBE2E2 complex activates BIRC8 [SIGNOR; PMID 34199813]
- UBB+UBE2E3 complex activates BIRC8 [SIGNOR; PMID 34199813]
- UBB+UBE2G1 complex activates BIRC8 [SIGNOR; PMID 34199813]
- UBB+UBE2G2 complex activates BIRC8 [SIGNOR; PMID 34199813]
- UBB+UBE2H complex activates BIRC8 [SIGNOR; PMID 34199813]
- UBB+UBE2I complex activates BIRC8 [SIGNOR; PMID 34199813]
- UBB+UBE2J1 complex activates BIRC8 [SIGNOR; PMID 34199813]
- UBB+UBE2J2 complex activates BIRC8 [SIGNOR; PMID 34199813]
- UBB+UBE2K complex activates BIRC8 [SIGNOR; PMID 34199813]
- UBB+UBE2L3 complex activates BIRC8 [SIGNOR; PMID 34199813]
- UBB+UBE2L5 complex activates BIRC8 [SIGNOR; PMID 34199813]
- UBB+UBE2L6 complex activates BIRC8 [SIGNOR; PMID 34199813]
- UBB+UBE2M complex activates BIRC8 [SIGNOR; PMID 34199813]
- UBB+UBE2N complex activates BIRC8 [SIGNOR; PMID 34199813]
- UBB+UBE2NL complex activates BIRC8 [SIGNOR; PMID 34199813]
- UBB+UBE2Q1 complex activates BIRC8 [SIGNOR; PMID 34199813]
- UBB+UBE2Q2 complex activates BIRC8 [SIGNOR; PMID 34199813]
- UBB+UBE2R2 complex activates BIRC8 [SIGNOR; PMID 34199813]
- UBB+UBE2S complex activates BIRC8 [SIGNOR; PMID 34199813]
- UBB+UBE2T complex activates BIRC8 [SIGNOR; PMID 34199813]
- UBB+UBE2U complex activates BIRC8 [SIGNOR; PMID 34199813]
- UBB+UBE2V1 complex activates BIRC8 [SIGNOR; PMID 34199813]
- UBB+UBE2V2 complex activates BIRC8 [SIGNOR; PMID 34199813]
- UBB+UBE2W complex activates BIRC8 [SIGNOR; PMID 34199813]
- UBB+UBE2Z complex activates BIRC8 [SIGNOR; PMID 34199813]
- UBC+UBE2A complex activates BIRC8 [SIGNOR; PMID 34199813]
- UBC+UBE2B complex activates BIRC8 [SIGNOR; PMID 34199813]
- UBC+UBE2C complex activates BIRC8 [SIGNOR; PMID 34199813]
- UBC+UBE2D1 complex activates BIRC8 [SIGNOR; PMID 34199813]
- UBC+UBE2D2 complex activates BIRC8 [SIGNOR; PMID 34199813]
- UBC+UBE2D3 complex activates BIRC8 [SIGNOR; PMID 34199813]
- UBC+UBE2D4 complex activates BIRC8 [SIGNOR; PMID 34199813]
- UBC+UBE2E1 complex activates BIRC8 [SIGNOR; PMID 34199813]
- UBC+UBE2E2 complex activates BIRC8 [SIGNOR; PMID 34199813]
- UBC+UBE2E3 complex activates BIRC8 [SIGNOR; PMID 34199813]
- UBC+UBE2G1 complex activates BIRC8 [SIGNOR; PMID 34199813]
- UBC+UBE2G2 complex activates BIRC8 [SIGNOR; PMID 34199813]
- UBC+UBE2H complex activates BIRC8 [SIGNOR; PMID 34199813]
- UBC+UBE2I complex activates BIRC8 [SIGNOR; PMID 34199813]
- UBC+UBE2J1 complex activates BIRC8 [SIGNOR; PMID 34199813]
- UBC+UBE2J2 complex activates BIRC8 [SIGNOR; PMID 34199813]
- UBC+UBE2K complex activates BIRC8 [SIGNOR; PMID 34199813]
- UBC+UBE2L3 complex activates BIRC8 [SIGNOR; PMID 34199813]
- UBC+UBE2L5 complex activates BIRC8 [SIGNOR; PMID 34199813]
- UBC+UBE2L6 complex activates BIRC8 [SIGNOR; PMID 34199813]
- UBC+UBE2M complex activates BIRC8 [SIGNOR; PMID 34199813]
- UBC+UBE2N complex activates BIRC8 [SIGNOR; PMID 34199813]
- UBC+UBE2NL complex activates BIRC8 [SIGNOR; PMID 34199813]
- UBC+UBE2Q1 complex activates BIRC8 [SIGNOR; PMID 34199813]
- UBC+UBE2Q2 complex activates BIRC8 [SIGNOR; PMID 34199813]
- UBC+UBE2R2 complex activates BIRC8 [SIGNOR; PMID 34199813]
- UBC+UBE2S complex activates BIRC8 [SIGNOR; PMID 34199813]
- UBC+UBE2T complex activates BIRC8 [SIGNOR; PMID 34199813]
- UBC+UBE2U complex activates BIRC8 [SIGNOR; PMID 34199813]
- UBC+UBE2V1 complex activates BIRC8 [SIGNOR; PMID 34199813]
- UBC+UBE2V2 complex activates BIRC8 [SIGNOR; PMID 34199813]
- UBC+UBE2W complex activates BIRC8 [SIGNOR; PMID 34199813]
- UBC+UBE2Z complex activates BIRC8 [SIGNOR; PMID 34199813]
- Transcription factors without a cited paper, each regulates transcription of BIRC8: TP53 [PAZAR, RegNetwork, TRED, DoRothEA confidence A]
- Binding partners, no direction known: DIABLO [BioGRID, HINT, Lit-BM-17; PMID 15485395, 33961781, 26186194]

Intercellular roles and location: intracellular, receptor